MNXR172757: prostaglandin-I synthase

Reaction: PGIS (MNXM1100146) + 4-Phenylimidazole (MNXM819754) = Enzyme-ligand complex (MNXM162296)
Not balanced or not checked.
Compounds:
- PGIS (MNXM1100146; sabiorkM:30974)
- 4-Phenylimidazole (MNXM819754; sabiorkM:30975), C9H8N2, charge 0, SMILES C1=CC=C(C2=CN=CN2)C=C1
- Enzyme-ligand complex (MNXM162296; sabiorkM:29030)
EC numbers: 5.3.99.4 (prostaglandin-I synthase)

The same reaction in each source database:
- SABIO-RK 14955: PGIS + 4-Phenylimidazole = Enzyme-ligand complex
